A KEGG ortholog group

## Functional classification
  KEGG Orthology (KO) > Brite Hierarchies > Protein families: genetic information processing > Spliceosome
  KEGG Orthology (KO) > Brite Hierarchies > Protein families: genetic information processing > Ribosome biogenesis
  Enzymes > 5. Isomerases > 5.6  Isomerases altering macromolecular conformation > 5.6.2  Enzymes altering nucleic acid conformation > 5.6.2.7  DEAD-box RNA helicase
  Spliceosome > Other splicing related proteins > Spliceosome associated proteins (SAPs) > RNA helicase-like proteins
  Ribosome biogenesis > Eukaryotic type > Pre-60S particles > Helicases

Name of this ortholog: ATP-dependent RNA helicase DDX27
KEGG ortholog K13181
Symbol: DDX27, DRS1
EC: 5.6.2.7

## Genes in model organisms
  Homo sapiens (human): DDX27
  Mus musculus (house mouse): Ddx27
  Drosophila melanogaster (fruit fly): Rs1
  Caenorhabditis elegans (nematode): ddx-27
  Saccharomyces cerevisiae (budding yeast): DRS1
  Arabidopsis thaliana (thale cress): AT4G16630
  Rattus norvegicus (rat): Ddx27
  Danio rerio (zebrafish): ddx27
  Schizosaccharomyces pombe (fission yeast): ddx27
  Oryza sativa japonica (Japanese rice): OsJ_36091

## Cross-references
  COG: COG0513
  GO: 0003724

## References
  Ripmaster TL et al. DRS1 to DRS7, novel genes required for ribosome assembly and function in Saccharomyces cerevisiae. Mol Cell Biol 13:7901-12 (1993) PMID:8247005
